FAM117B (family with sequence similarity 117, member B)
Signalling relations curated in SPIKE. Organism: Homo sapiens.

Upstream: MIR122 inhibits (-) FAM117B. Luciferase activity assay [Tsai 2009, PMID 19296470]
Interacts with: SFN [PMID 15778465]